A mathematical model

Component T
  d(T)/dtime = s - (d * T + (1 - eta) * beta * V * T)
Component I
  values: delta = 0.09 first order rate constant
  d(I)/dtime = (1 - eta) * beta * V * T - delta * I
Component V
  values: epsilon = 81, rho = 402 first order rate constant, c = 6.2 first order rate constant
  d(V)/dtime = (1 - epsilon) * rho * I - c * V

This is Modelling Hepatitis C Viral Dynamics in Vivo and investigating the Antiviral Efficacy of Interferon-alpha Therapy (CellML model).

Publication: PMID 9756471

This is the original unchecked version of the model imported from the previous CellML model repository, 24-Jan-2006.
It is estimated that 2 to 15 percent of the world's population is infected with the hepatitis C virus. Of these people, 20 to 30 percent develop cirrhosis of the liver, and 1 to 3 percent develop liver cancer. Hepatitis C is currently treated with interferon (IFN), but unfortunately, this treatment is only successful in about 11 to 30 percent of cases, and the mechanism by which it acts is not well understood. In other viral infections, such as HIV, studying the viral dynamics during antiviral therapy has helped improve our understanding of the pathogenesis of the disease and also how the drugs function.
The mathematical model presented here by Neumann et al. is based on the kinetic data generated from a study of 23 patients with hepatitis C. These patients were administered with daily injections of IFN, at one of three possible doses, over the course of 14 days. The model uses three differential equations to describe how the numbers of target (uninfected) cells, and productively infected cells, and the viral load change over time and how they differ under different IFN treatments (see below).
The model has been described here in CellML (the raw CellML description of the Neumann et al. 1998 model can be downloaded in various formats as described in ).
The complete original paper reference is cited below:
Hepatitis C Viral Dynamics in Vivo and the Antiviral Efficacy of Interferon-alpha Therapy, Avidan U. Neumann, Nancy P. Lam, Harel Dahari, David R. Gretch, Thelma E. Wiley, Thomas J. Layden, and Alan S. Perelson, 1998, Science , 282, 103-107. (Full text (HTML) and PDF versions of the article are available to subscribers on the Science website.) PubMed ID: 9756471